# Abyssinone I
KEGG compound C09318

[Properties]
Formula: C20H18O4
Exact mass: 322.1205
Mol weight: 322.35

[Classification]
Lipids > PK  Polyketides > PK12 Flavonoids > PK1214 Flavanones
Phytochemical compounds > Flavonoids > Flavonoids > Flavanones

[Cross-references]
CAS: 77263-07-1
PubChem: 11509
ChEBI: 2367
LIPIDMAPS: LMPK12140050
KNApSAcK: C00000935
NIKKAJI: J2.769.194C
